Reaction: dTDP-4-dehydro-6-deoxy-D-glucose <-> dTDP-3,4-dioxo-2,6-dideoxy-D-glucose (SABIO-RK)